Left side:
- 1-hexadecanoyl-sn-glycero-3-phosphocholine (inside): CHEBI:72998; formula C24H50NO7P, charge 0; SMILES CCCCCCCCCCCCCCCC(=O)OC[C@@H](O)COP(=O)([O-])OCC[N+](C)(C)C
- Na(+) [sodium(1+)] (inside): CHEBI:29101; formula Na, charge 1; SMILES [Na+]
Right side:
- 1-hexadecanoyl-sn-glycero-3-phosphocholine (outside): CHEBI:72998; formula C24H50NO7P, charge 0; SMILES CCCCCCCCCCCCCCCC(=O)OC[C@@H](O)COP(=O)([O-])OCC[N+](C)(C)C
- Na(+) [sodium(1+)] (outside): CHEBI:29101; formula Na, charge 1; SMILES [Na+]
Reaction SMILES (left to right): CCCCCCCCCCCCCCCC(=O)OC[C@@H](O)COP(=O)([O-])OCC[N+](C)(C)C.[Na+]>>CCCCCCCCCCCCCCCC(=O)OC[C@@H](O)COP(=O)([O-])OCC[N+](C)(C)C.[Na+]
Status: approved, transport across a membrane, chemically balanced.

Enzymes curated in Swiss-Prot (6 proteins, 5 organisms):
- Mus musculus (Mouse): Mfsd2a, Sodium-dependent lysophosphatidylcholine symporter 1 (Q9DA75; experimental; PMID:24828040)
- Danio rerio (Zebrafish) (Brachydanio rerio): mfsd2aa, Sodium-dependent lysophosphatidylcholine symporter 1-A (Q5U3U7; by similarity); mfsd2ab, Sodium-dependent lysophosphatidylcholine symporter 1-B (Q6DEJ6; by similarity)
- Gallus gallus (Chicken): MFSD2A, Sodium-dependent lysophosphatidylcholine symporter 1 (F1NCD6; by similarity)
- Homo sapiens (Human): MFSD2A, Sodium-dependent lysophosphatidylcholine symporter 1 (Q8NA29; by similarity)
- Xenopus tropicalis (Western clawed frog) (Silurana tropicalis): mfsd2a, Sodium-dependent lysophosphatidylcholine symporter 1 (Q0IHM1; by similarity)

Literature: PMID:24828044

These participants make up RHEA:43864: 1-hexadecanoyl-sn-glycero-3-phosphocholine(in) + Na(+)(in) = 1-hexadecanoyl-sn-glycero-3-phosphocholine(out) + Na(+)(out)
Specific form of: a 1-acyl-sn-glycero-3-phosphocholine(in) + Na(+)(in) = a 1-acyl-sn-glycero-3-phosphocholine(out) + Na(+)(out) (RHEA:44376)
